Reaction catalysed:
- 4-deoxy-4-formamido-alpha-L-arabinopyranosyl di-trans,octa-cis-undecaprenyl phosphate + H2O = 4-amino-4-deoxy-alpha-L-arabinopyranosyl di-trans,octa-cis-undecaprenyl phosphate + formate
Rhea reactions: 4-deoxy-4-formamido-alpha-L-arabinopyranosyl di-trans,octa-cis-undecaprenyl phosphate + H2O = 4-amino-4-deoxy-alpha-L-arabinopyranosyl di-trans,octa-cis-undecaprenyl phosphate + formate (RHEA:27734)
Pathways recorded on its proteins:
- Glycolipid biosynthesis; 4-amino-4-deoxy-alpha-L-arabinose undecaprenyl phosphate biosynthesis; 4-amino-4-deoxy-alpha-L-arabinose undecaprenyl phosphate from UDP-4-deoxy-4-formamido-beta-L-arabinose and undecaprenyl phosphate (72)
- Bacterial outer membrane biogenesis; lipopolysaccharide biosynthesis (72)

Swiss-Prot proteins (72 in 72 organisms):
- Aeromonas hydrophila subsp. hydrophila (strain ATCC 7966 / DSM 30187 / BCRC 13018 / CCUG 14551 / JCM 1027 / KCTC 2358 / NCIMB 9240 / NCTC 8049): arnD (A0KGY5)
- Aeromonas salmonicida (strain A449): arnD (A4SQX0)
- Enterobacter sp. (strain 638): arnD (A4WAM2)
- Erwinia tasmaniensis (strain DSM 17950 / CFBP 7177 / CIP 109463 / NCPPB 4357 / Et1/99): arnD (B2VBI8)
- Escherichia coli (strain 55989 / EAEC): arnD (B7LAS1)
- Escherichia coli (strain ATCC 8739 / DSM 1576 / NBRC 3972 / NCIMB 8545 / WDCM 00012 / Crooks): arnD (B1IXT1)
- Escherichia coli (strain K12 / DH10B): arnD (B1X8W9)
- Escherichia coli (strain K12): arnD (P76472)
- Escherichia coli (strain SE11): arnD (B6I7J9)
- Escherichia coli (strain SMS-3-5 / SECEC): arnD (B1LLL0)
- Escherichia coli (strain UTI89 / UPEC): arnD (Q1R9F9)
- Escherichia coli O127:H6 (strain E2348/69 / EPEC): arnD (B7UFR8)
- Escherichia coli O139:H28 (strain E24377A / ETEC): arnD (A7ZP74)
- Escherichia coli O157:H7: arnD (Q8XDZ2)
- Escherichia coli O157:H7 (strain EC4115 / EHEC): arnD (B5YXP9)
- Escherichia coli O17:K52:H18 (strain UMN026 / ExPEC): arnD (B7N5M1)
- Escherichia coli O1:K1 / APEC: arnD (A1ADA8)
- Escherichia coli O45:K1 (strain S88 / ExPEC): arnD (B7MG23)
- Escherichia coli O6:H1 (strain CFT073 / ATCC 700928 / UPEC): arnD (Q8FFM0)
- Escherichia coli O6:K15:H31 (strain 536 / UPEC): arnD (Q0TFI6)
- Escherichia coli O7:K1 (strain IAI39 / ExPEC): arnD (B7NNT5)
- Escherichia coli O8 (strain IAI1): arnD (B7M5T8)
- Escherichia coli O81 (strain ED1a): arnD (B7MXT7)
- Escherichia coli O9:H4 (strain HS): arnD (A8A2C3)
- Escherichia fergusonii (strain ATCC 35469 / DSM 13698 / CCUG 18766 / IAM 14443 / JCM 21226 / LMG 7866 / NBRC 102419 / NCTC 12128 / CDC 0568-73): arnD (B7LM75)
- Klebsiella pneumoniae subsp. pneumoniae (strain ATCC 700721 / MGH 78578): arnD (A6TF97)
- Klebsiella variicola (strain 342) (Klebsiella pneumoniae): arnD (B5XTL0)
- Pectobacterium atrosepticum (strain SCRI 1043 / ATCC BAA-672) (Erwinia carotovora subsp. atroseptica): arnD (Q6D2F2)
- Photorhabdus laumondii subsp. laumondii (strain DSM 15139 / CIP 105565 / TT01) (Photorhabdus luminescens subsp. laumondii): arnD (Q7N3Q8)
- Proteus mirabilis (strain HI4320): arnD (B4ETL8)
- Pseudomonas aeruginosa (strain ATCC 15692 / DSM 22644 / CIP 104116 / JCM 14847 / LMG 12228 / 1C / PRS 101 / PAO1): arnD (Q9HY62)
- Pseudomonas aeruginosa (strain LESB58): arnD (B7VBN1)
- Pseudomonas aeruginosa (strain UCBPP-PA14): arnD (Q02R26)
- Pseudomonas fluorescens (strain ATCC BAA-477 / NRRL B-23932 / Pf-5): arnD (Q4KC81)
- Pseudomonas fluorescens (strain Pf0-1): arnD (Q3KCC0)
- Pseudomonas paraeruginosa (strain DSM 24068 / PA7) (Pseudomonas aeruginosa (strain PA7)): arnD (A6V1N9)
- Pseudomonas savastanoi pv. phaseolicola (strain 1448A / Race 6) (Pseudomonas syringae pv. phaseolicola (strain 1448A / Race 6)): arnD (Q48HZ0)
- Pseudomonas syringae pv. syringae (strain B728a): arnD (Q4ZSZ1)
- Salmonella agona (strain SL483): arnD (B5EZH9)
- Salmonella choleraesuis (strain SC-B67): arnD (Q57M55)
- Salmonella dublin (strain CT_02021853): arnD (B5FNU0)
- Salmonella enteritidis PT4 (strain P125109): arnD (B5R273)
- Salmonella gallinarum (strain 287/91 / NCTC 13346): arnD (B5RCC5)
- Salmonella heidelberg (strain SL476): arnD (B4TBG7)
- Salmonella newport (strain SL254): arnD (B4SYX2)
- Salmonella paratyphi A (strain AKU_12601): arnD (B5BCP5)
- Salmonella paratyphi A (strain ATCC 9150 / SARB42): arnD (Q5PNA7)
- Salmonella paratyphi B (strain ATCC BAA-1250 / SPB7): arnD (A9N5B1)
- Salmonella paratyphi C (strain RKS4594): arnD (C0Q068)
- Salmonella schwarzengrund (strain CVM19633): arnD (B4TPI3)
- Salmonella typhi: arnD (Q8Z539)
- Salmonella typhimurium (strain LT2 / SGSC1412 / ATCC 700720): arnD (O52326)
- Serratia proteamaculans (strain 568): arnD (A8GDR8)
- Shewanella sediminis (strain HAW-EB3): arnD (A8FRR1)
- Shigella boydii serotype 18 (strain CDC 3083-94 / BS512): arnD (B2TW39)
- Shigella boydii serotype 4 (strain Sb227): arnD (Q31YK1)
- Shigella dysenteriae serotype 1 (strain Sd197): arnD (Q32DT2)
- Shigella flexneri: arnD (Q83KB7)
- Shigella flexneri serotype 5b (strain 8401): arnD (Q0T2M7)
- Shigella sonnei (strain Ss046): arnD (Q3YZV0)
- Sodalis glossinidius (strain morsitans): arnD (Q2NRV8)
- Wigglesworthia glossinidia brevipalpis: arnD (Q8D340)
- Yersinia enterocolitica serotype O:8 / biotype 1B (strain NCTC 13174 / 8081): arnD (A1JPN1)
- Yersinia pestis: arnD (Q7CIT9)
- Yersinia pestis (strain Pestoides F): arnD (A4TIM5)
- Yersinia pestis bv. Antiqua (strain Angola): arnD (A9R092)
- Yersinia pestis bv. Antiqua (strain Antiqua): arnD (Q1C743)
- Yersinia pestis bv. Antiqua (strain Nepal516): arnD (Q1CIH8)
- Yersinia pseudotuberculosis serotype I (strain IP32953): arnD (Q7BF86)
- Yersinia pseudotuberculosis serotype IB (strain PB1/+): arnD (B2K5L2)
- Yersinia pseudotuberculosis serotype O:1b (strain IP 31758): arnD (A7FHH5)
- Yersinia pseudotuberculosis serotype O:3 (strain YPIII): arnD (B1JJ31)

This is EC 3.5.1.n3, 4-deoxy-4-formamido-L-arabinose-phosphoundecaprenol deformylase.
Other names: polymyxin resistance protein PmrJ; undecaprenyl-phosphate-alpha-L-Ara4FN deformylase
Class: Hydrolases (EC 3.-.-.-) > Acting on carbon-nitrogen bonds, other than peptide bonds (EC 3.5.-.-) > In linear amides (EC 3.5.1.-)
